Organism: Homo sapiens
Category: Drug Action

## Genes in the diagram
CDR20291_0805

## Description
Brivudine is a drug used to treat herpes zoster. Although not approved in the U.S. or Canada, it is approved in several European countries. Brivudine exerts its antiviral activity by a selective inhibition at the pyrophosphate binding site on virus-specific DNA polymerases at concentrations that do not affect cellular DNA polymerases. Foscarnet inhibits the activity of DNA polymerase by competing with its substrate dGTP. Less viral proteins produced, fewer viruses can form.

## References
PMID 12861349, PMID 29126136

Pathway: Brivudine Action Pathway (PW127461)